# DPP8
Organism: Homo sapiens

Complexes listed under this subunit:
DPP8 x3 [PDB; PDB:7ayr, PDB:6hp8, PDB:6eos, PDB:7a3i, PDB:6qzw, PDB:7oz7, PDB:7a3g, PDB:7or4]